ARHGAP24: innate immunity interactions
Curated in InnateDB. Organism: Homo sapiens.

APP interacts with ARHGAP24 (physical association). protein array, PMID 21832049
ARHGAP24 interacts with CEBPD (physical association; ARHGAP24 dna). chromatin immunoprecipitation array, keratinocyte, breast, PMID 21072181